ISU2 (SGD:S000005752)
GO-CAM causal activity model. Organism: Saccharomyces cerevisiae S288C.

Annotated activities:
- ISU2 acts in intracellular iron ion homeostasis [mutant phenotype: PMID 10468587]
- ISU2 acts in iron-sulfur cluster assembly [mutant phenotype: PMID 10588895]
- ISU2 acts in tRNA wobble uridine modification [genetic interaction: PMID 17283054]
- ISU2 has no recorded molecular function [no data found: GO_REF:0000015]
Other statements:
- ISU2 (located in mitochondrial matrix) [direct assay: PMID 10468587]